# Follicle-stimulating hormone receptor (gene FSHR, UniProt P35376, BMDBP01824)

Organism: Bos taurus
Type: enzyme
General function: Involved in follicle-stimulating hormone receptor activity
Specific function: G protein-coupled receptor for follitropin, the follicle-stimulating hormone. Through cAMP production activates the downstream PI3K-AKT and ERK1/ERK2 signaling pathways.

## Associated metabolites
Adenosine monophosphate

## Pathways
Intracellular Signalling Through FSH Receptor and Follicle Stimulating Hormone (SMP0108183); Vasopressin Regulation of Water Homeostasis (SMP0108181)